Reaction: H2O + 2 2,6-Dichloroindophenol + Chloroquinazolinone <-> 2 Reduced 2,6-dichlorophenolindophenol + 2-Chloroquinazolin-4-ol (SABIO-RK)

Homo sapiens: aldehyde oxidase (EC 1.2.3.1), AOX1 (Q06278). Source: The impact of single nucleotide polymorphisms on human aldehyde oxidase (PMID 22279051).
  - 2,6-Dichloroindophenol + Chloroquinazolinone + H2O => Reduced 2,6-dichlorophenolindophenol + 2-Chloroquinazolin-4-ol; tissue blood; rate law Michaelis-Menten; recombinant; pH 7.5, 25 °C; Km(Chloroquinazolinone) 5.2e-06 ± 7e-07 M, concentration(unknown compound) 2e-07 to 6e-07 M, kcat/Km(Chloroquinazolinone) 1.8e+04 ± 2333 M^-1 s^-1, concentration(2,6-Dichloroindophenol) 0.0001 M, kcat 0.09333 ± 0.001667 s^-1, concentration(Chloroquinazolinone) 1e-07 to 0.0001 M
  - 2,6-Dichloroindophenol + H2O + Chloroquinazolinone => 2-Chloroquinazolin-4-ol + Reduced 2,6-dichlorophenolindophenol; tissue blood; rate law Michaelis-Menten; recombinant; pH 7.5, 25 °C; kcat/Km(Chloroquinazolinone) 7333 ± 2333 M^-1 s^-1, Km(Chloroquinazolinone) 5.2e-06 ± 7e-07 M, kcat 0.03833 ± 0.001667 s^-1, concentration(Chloroquinazolinone) 1e-07 to 0.0001 M, concentration(2,6-Dichloroindophenol) 0.0001 M, concentration(unknown compound) 2e-07 to 6e-07 M
  - H2O + 2,6-Dichloroindophenol + Chloroquinazolinone => 2-Chloroquinazolin-4-ol + Reduced 2,6-dichlorophenolindophenol; tissue blood
  - Chloroquinazolinone + 2,6-Dichloroindophenol + H2O => 2-Chloroquinazolin-4-ol + Reduced 2,6-dichlorophenolindophenol; tissue blood
  - Chloroquinazolinone + H2O + 2,6-Dichloroindophenol => Reduced 2,6-dichlorophenolindophenol + 2-Chloroquinazolin-4-ol; tissue blood
  - 2,6-Dichloroindophenol + H2O + Chloroquinazolinone => Reduced 2,6-dichlorophenolindophenol + 2-Chloroquinazolin-4-ol; tissue blood
  - H2O + Chloroquinazolinone + 2,6-Dichloroindophenol => Reduced 2,6-dichlorophenolindophenol + 2-Chloroquinazolin-4-ol; tissue blood
  - H2O + 2,6-Dichloroindophenol + Chloroquinazolinone => Reduced 2,6-dichlorophenolindophenol + 2-Chloroquinazolin-4-ol; tissue blood